Pathway figure: Integrated Transcriptomic and Metabolomic Analyses Reveal Diurnal Regulation of Carbon–Nitrogen Metabolism in Maize
Paper: Integrated Transcriptomic and Metabolomic Analyses Reveal Diurnal Regulation of Carbon–Nitrogen Metabolism in Maize. Qingqing Yao, et al. Genes (Basel). 2026 Jun;17(6). PMC13299388, F5
Automatic matches of the figure's words to Homo sapiens gene names (unchecked): PGK1, PDK1

Caption: Comprehensive analysis of 16 metabolites and 46 rhythmic genes in C/N metabolic pathways
